bisphenol A (part 1 of 5)
Gallus gallus, Comparative Toxicogenomics Database, MeSH C006780

Bisphenol A results in increased expression of mRNA:
- ATF6, CYLD, DDIT3, EIF2A, EIF2AK3, ERN1, FADD, HSPA5, MLKL, NOS2, RIPK1, RIPK3, XBP1 (PMID 35461921)
- CAV1, DAZL, DMC1, ESR2, LHX8, MSH4, PIWIL1, PRDM1, SPO11, STRA8, SYCP3, ZFX (PMID 29113915)
- ACACA, CASP1, CD36, FASN, IL18, IL1B, LPL, NLRP3, SCD, SREBF1 (PMID 34274649)
- ACSL4, ALOX15, ALOX5, FTH1, GPER, LPCAT3, PPARA, TF, TFRC, TNF (PMID 37454720)
- APOV1, AVD, CPT1A, CTSD, CYP7A1, EEF1A1, ELOVL2, ORM1, VTG2 (PMID 35138540)
- BAK1, CASP3, CASP9, CYCS, MAPK3, MAPK8 (PMID 35483150)
- CSPG5, INHA, RLN1, SPP1, UMOD (PMID 34147626)
- IL6, JAK2, LITAF, PYCARD, STAT3 (PMID 38626692)
- APAF1, BAX, DNM1L, MIR215 (PMID 37012668)
- BECN1, MAP1LC3A, MAP1LC3B, PRKAA1 (PMID 35830335)
- ASIC1, ATF4, EIF2S1 (PMID 39095152)
- APOA2, VTG1 (PMID 25470364)
- CYP19A1, ESR1 (PMID 16297413)
- FGA, TTR (PMID 33465250)
- IGF1 (PMID 33683738)

Bisphenol A results in decreased expression of mRNA:
- DIO1, DIO2, DIO3, GPX2, GPX3, GPX4, MSRB1, MTOR, PRXL2A, SELENOF, SELENOH, SELENOI, SELENOK, SELENOM, SELENON, SELENOO, SELENOP1, SELENOP2, SELENOS, SELENOT, SELENOW, SEPHS3, SQSTM1, TXN, TXNRD1, TXNRD2, TXNRD3 (PMID 35830335)
- CPEB1, FAM46C, MPZL3, PLS1, SALL4, SYNPR, SYPL1, WNT4, ZP2, ZP4 (PMID 34147626)
- CAT, GPX1, HMOX1, NFE2L2, NQO1, SOD1 (PMID 34363818)
- CPT-1, ESR1, PPARA, PRKAA1 (PMID 34274649)
- CPT1A, SLC3A2, SLC7A11 (PMID 37454720)
- DNMT1, DNMT3A, DNMT3B (PMID 29113915)
- MFN1, MFN2, OPA1 (PMID 37012668)
- AKT1, PIK3CA (PMID 35616291)
- BCL2, H3F3C (PMID 35483150)
- MYOD1, MYOG (PMID 38626692)
- RPL4, VTG2 (PMID 33465250)
- FTH1 (PMID 39095152)

Bisphenol A results in increased expression of protein:
- ATF6, DDIT3, EIF2AK3, ERN1, HSPA5, MLKL, NOS2, RIPK1, XBP1 (PMID 35461921)
- BAK1, CASP3, CASP9, CYCS, MAPK3, MAPK8, RIPK3 (PMID 35483150)
- CASP1, FASN, GPT, IL18, IL1B, NLRP3, SREBF1 (PMID 34274649)
- ACSL4, ALOX15, GPER, TF, TFRC, TNF (PMID 37454720)
- APAF1, BAX, DNM1L (PMID 37012668)
- ATF4, EIF2S1 (PMID 39095152)
- BECN1, MAP1LC3B (PMID 35830335)
- GSDMD, PYCARD (PMID 38626692)
- ESR2 (PMID 29113915)
- KEAP1 (PMID 34363818)

Bisphenol A results in decreased expression of protein:
- HMOX1, NFE2L2, NQO1 (PMID 34363818)
- MFN1, MFN2, OPA1 (PMID 37012668)
- CPT-1, ESR1 (PMID 34274649)
- GPX4, SLC7A11 (PMID 37454720)
- MTOR, SQSTM1 (PMID 35830335)
- MYOD1, MYOG (PMID 38626692)
- BCL2 (PMID 35483150)
- FTH1 (PMID 39095152)

Bisphenol A analog results in decreased expression of mRNA:
- AVD, IGF1, LBFABP, SCD, THRSP, TTR (PMID 33683738)

Bisphenol A analog results in increased expression of mRNA:
- APOV1, FGF19, PDK4, TXN (PMID 33683738)

Bisphenol A results in decreased phosphorylation of protein:
- AKT1, PIK3CA (PMID 35616291)
- PRKAA1 (PMID 34274649)

Bisphenol A results in decreased activity of protein:
- CAT (PMID 34363818)
- GPX1 (PMID 35616291)
- NOS3 (PMID 37012668)

Bisphenol A analog affects the expression of mRNA:
- CYP1A4, CYP7B1, VTG2 (PMID 33683738)

Bisphenol A results in decreased methylation of gene:
- DAZL, STRA8 (PMID 29113915)

Bisphenol A results in increased activity of protein:
- GPT (PMID 37454720)
- NOS2 (PMID 35461921)

Bisphenol A results in increased phosphorylation of protein:
- ACACA (PMID 34274649)

Bisphenol A binds to protein:
- ESR1 (PMID 11162928)

Bisphenol A results in increased expression of protein modified form:
- H2AX (PMID 29113915)

Interactions in context:
- 4-(6-bromo-1,3-benzodioxol-5-yl)-3a,4,5,9b-3H-cyclopenta(c)quinoline inhibits the reaction [bisphenol A results in increased expression of ACACA mRNA] (PMID 37454720)
- [Dietary Fats co-treated with bisphenol A] results in increased expression of ACACA mRNA (PMID 33010594)
- 4-(6-bromo-1,3-benzodioxol-5-yl)-3a,4,5,9b-3H-cyclopenta(c)quinoline inhibits the reaction [bisphenol A results in increased expression of ACSL4 mRNA] (PMID 37454720)
- bisphenol A promotes the reaction [Selenium deficiency results in increased expression of ADAM17 protein] (PMID 37422542)
- 2-(4-morpholinyl)-8-phenyl-4H-1-benzopyran-4-one promotes the reaction [[bisphenol A co-treated with Selenium deficiency] results in decreased expression of AKT1 mRNA] (PMID 37012668)
- 2-(4-morpholinyl)-8-phenyl-4H-1-benzopyran-4-one promotes the reaction [[bisphenol A co-treated with Selenium deficiency] results in decreased expression of and results in decreased phosphorylation of AKT1 protein] (PMID 37012668)
- Acetylcysteine inhibits the reaction [[bisphenol A co-treated with Selenium deficiency] results in decreased expression of AKT1 mRNA] (PMID 37012668)
- Acetylcysteine inhibits the reaction [[bisphenol A co-treated with Selenium deficiency] results in decreased expression of and results in decreased phosphorylation of AKT1 protein] (PMID 37012668)
- [bisphenol A co-treated with Selenium deficiency] results in decreased expression of AKT1 mRNA (PMID 37012668)
- [bisphenol A co-treated with Selenium deficiency] results in decreased expression of and results in decreased phosphorylation of AKT1 protein (PMID 37012668)
- bisphenol A results in decreased expression of and results in decreased phosphorylation of AKT1 protein (PMID 37012668)
- MIR215 affects the reaction [[bisphenol A co-treated with Selenium deficiency] results in decreased expression of AKT1 mRNA] (PMID 37012668)
- MIR215 affects the reaction [[bisphenol A co-treated with Selenium deficiency] results in decreased expression of and results in decreased phosphorylation of AKT1 protein] (PMID 37012668)
- Selenium deficiency promotes the reaction [bisphenol A results in decreased expression of AKT1 mRNA] (PMID 35616291)
- Selenium deficiency promotes the reaction [bisphenol A results in decreased phosphorylation of AKT1 protein] (PMID 35616291)
- 4-(6-bromo-1,3-benzodioxol-5-yl)-3a,4,5,9b-3H-cyclopenta(c)quinoline inhibits the reaction [bisphenol A results in increased expression of ALOX15 mRNA] (PMID 37454720)
- 4-(6-bromo-1,3-benzodioxol-5-yl)-3a,4,5,9b-3H-cyclopenta(c)quinoline inhibits the reaction [bisphenol A results in increased expression of ALOX15 protein] (PMID 37454720)
- 2-(4-morpholinyl)-8-phenyl-4H-1-benzopyran-4-one promotes the reaction [[bisphenol A co-treated with Selenium deficiency] results in increased expression of APAF1 mRNA] (PMID 37012668)
- Acetylcysteine inhibits the reaction [[bisphenol A co-treated with Selenium deficiency] results in increased expression of APAF1 mRNA] (PMID 37012668)
- [bisphenol A co-treated with Selenium deficiency] results in increased expression of APAF1 mRNA (PMID 37012668)
- [bisphenol A co-treated with Selenium deficiency] results in increased expression of APAF1 protein (PMID 37012668)
- MIR215 affects the reaction [[bisphenol A co-treated with Selenium deficiency] results in increased expression of APAF1 mRNA] (PMID 37012668)
- [bisphenol A co-treated with Dietary Fats] affects the expression of APOV1 mRNA (PMID 33010594)
- bisphenol A results in decreased stability of and results in increased degradation of APOV1 mRNA (PMID 9260869)
- bisphenol A inhibits the reaction [[6-fluorotestosterone co-treated with Norgestrel] binds to and results in increased activity of AR protein] (PMID 33049310)
- Acetylcysteine inhibits the reaction [bisphenol A promotes the reaction [Selenium deficiency results in increased expression of ASIC1 mRNA]] (PMID 39095152)
- Acetylcysteine inhibits the reaction [Selenium deficiency promotes the reaction [bisphenol A results in increased expression of ASIC1 mRNA]] (PMID 39095152)
- belnacasan inhibits the reaction [bisphenol A promotes the reaction [Selenium deficiency results in increased expression of ASIC1 mRNA]] (PMID 39095152)
- belnacasan inhibits the reaction [Selenium deficiency promotes the reaction [bisphenol A results in increased expression of ASIC1 mRNA]] (PMID 39095152)
- bisphenol A promotes the reaction [Selenium deficiency results in increased expression of ASIC1 mRNA] (PMID 39095152)
- Selenium deficiency promotes the reaction [bisphenol A results in increased expression of ASIC1 mRNA] (PMID 39095152)
- ursodoxicoltaurine inhibits the reaction [bisphenol A promotes the reaction [Selenium deficiency results in increased expression of ASIC1 mRNA]] (PMID 39095152)
- ursodoxicoltaurine inhibits the reaction [Selenium deficiency promotes the reaction [bisphenol A results in increased expression of ASIC1 mRNA]] (PMID 39095152)
- Acetylcysteine affects the reaction [[Selenium deficiency co-treated with bisphenol A] results in increased expression of ATF4 protein] (PMID 39095152)
- Acetylcysteine inhibits the reaction [bisphenol A promotes the reaction [Selenium deficiency results in increased expression of ATF4 mRNA]] (PMID 39095152)
- Acetylcysteine inhibits the reaction [Selenium deficiency promotes the reaction [bisphenol A results in increased expression of ATF4 mRNA]] (PMID 39095152)
- belnacasan affects the reaction [[Selenium deficiency co-treated with bisphenol A] results in increased expression of ATF4 protein] (PMID 39095152)
- bisphenol A promotes the reaction [Selenium deficiency results in increased expression of ATF4 mRNA] (PMID 39095152)
- [Selenium deficiency co-treated with bisphenol A] results in increased expression of ATF4 protein (PMID 39095152)
- Selenium deficiency promotes the reaction [bisphenol A results in increased expression of ATF4 mRNA] (PMID 39095152)
- Selenium deficiency promotes the reaction [bisphenol A results in increased expression of ATF4 protein] (PMID 39095152)
- ursodoxicoltaurine inhibits the reaction [bisphenol A promotes the reaction [Selenium deficiency results in increased expression of ATF4 mRNA]] (PMID 39095152)
- ursodoxicoltaurine inhibits the reaction [[Selenium deficiency co-treated with bisphenol A] results in increased expression of ATF4 protein] (PMID 39095152)
- ursodoxicoltaurine inhibits the reaction [Selenium deficiency promotes the reaction [bisphenol A results in increased expression of ATF4 mRNA]] (PMID 39095152)
- bisphenol A promotes the reaction [Selenium deficiency results in increased expression of ATF6 mRNA] (PMID 35461921)
- bisphenol A promotes the reaction [Selenium deficiency results in increased expression of ATF6 protein] (PMID 35461921)
- Selenium deficiency promotes the reaction [bisphenol A results in increased expression of ATF6 mRNA] (PMID 35461921)
- Selenium deficiency promotes the reaction [bisphenol A results in increased expression of ATF6 protein] (PMID 35461921)
- 3-methyladenine inhibits the reaction [[bisphenol A co-treated with Sodium Selenite deficiency] results in increased expression of ATG5 protein] (PMID 37683847)
- [bisphenol A co-treated with Selenium deficiency] results in increased expression of ATG5 mRNA (PMID 37683847)
- [bisphenol A co-treated with Selenium deficiency] results in increased expression of ATG5 protein (PMID 37683847)
- [bisphenol A co-treated with Sodium Selenite deficiency] results in increased expression of ATG5 protein (PMID 37683847)
- MitoTEMPO inhibits the reaction [[bisphenol A co-treated with Sodium Selenite deficiency] results in increased expression of ATG5 protein] (PMID 37683847)
- Sirolimus promotes the reaction [[bisphenol A co-treated with Sodium Selenite deficiency] results in increased expression of ATG5 protein] (PMID 37683847)
- [bisphenol A co-treated with Selenium deficiency] results in decreased expression of ATP5F1A protein (PMID 37683847)
- [bisphenol A co-treated with Sodium Selenite deficiency] results in decreased expression of ATP5F1A protein (PMID 37683847)
- Eucalyptol inhibits the reaction [bisphenol A results in increased expression of BAK1 mRNA] (PMID 35483150)
- Eucalyptol inhibits the reaction [bisphenol A results in increased expression of BAK1 protein] (PMID 35483150)
- 2-(4-morpholinyl)-8-phenyl-4H-1-benzopyran-4-one promotes the reaction [[bisphenol A co-treated with Selenium deficiency] results in increased expression of BAX mRNA] (PMID 37012668)
- 3-methyladenine promotes the reaction [[bisphenol A co-treated with Sodium Selenite deficiency] results in increased expression of BAX mRNA] (PMID 37683847)
- 3-methyladenine promotes the reaction [[bisphenol A co-treated with Sodium Selenite deficiency] results in increased expression of BAX protein] (PMID 37683847)
- Acetylcysteine inhibits the reaction [[bisphenol A co-treated with Selenium deficiency] results in increased expression of BAX mRNA] (PMID 37012668)
- [bisphenol A co-treated with Selenium deficiency] results in increased expression of BAX mRNA (PMID 37012668, 37683847)
- [bisphenol A co-treated with Selenium deficiency] results in increased expression of BAX protein (PMID 37012668, 37683847)
- [bisphenol A co-treated with Sodium Selenite deficiency] results in increased expression of BAX mRNA (PMID 37683847)
- [bisphenol A co-treated with Sodium Selenite deficiency] results in increased expression of BAX protein (PMID 37683847)
- MIR215 affects the reaction [[bisphenol A co-treated with Selenium deficiency] results in increased expression of BAX mRNA] (PMID 37012668)
- MitoTEMPO inhibits the reaction [[bisphenol A co-treated with Sodium Selenite deficiency] results in increased expression of BAX mRNA] (PMID 37683847)
- MitoTEMPO inhibits the reaction [[bisphenol A co-treated with Sodium Selenite deficiency] results in increased expression of BAX protein] (PMID 37683847)
- Sirolimus inhibits the reaction [[bisphenol A co-treated with Sodium Selenite deficiency] results in increased expression of BAX mRNA] (PMID 37683847)
- Sirolimus inhibits the reaction [[bisphenol A co-treated with Sodium Selenite deficiency] results in increased expression of BAX protein] (PMID 37683847)
- 2-(4-morpholinyl)-8-phenyl-4H-1-benzopyran-4-one promotes the reaction [[bisphenol A co-treated with Selenium deficiency] results in decreased expression of BCL2 mRNA] (PMID 37012668)
- 2-(4-morpholinyl)-8-phenyl-4H-1-benzopyran-4-one promotes the reaction [[bisphenol A co-treated with Selenium deficiency] results in decreased expression of BCL2 protein] (PMID 37012668)
- 3-methyladenine promotes the reaction [[bisphenol A co-treated with Sodium Selenite deficiency] results in decreased expression of BCL2 protein] (PMID 37683847)
- Acetylcysteine inhibits the reaction [[bisphenol A co-treated with Selenium deficiency] results in decreased expression of BCL2 mRNA] (PMID 37012668)
- Acetylcysteine inhibits the reaction [[bisphenol A co-treated with Selenium deficiency] results in decreased expression of BCL2 protein] (PMID 37012668)
- [bisphenol A co-treated with Selenium deficiency] results in decreased expression of BCL2 mRNA (PMID 37012668, 37683847)
- [bisphenol A co-treated with Selenium deficiency] results in decreased expression of BCL2 protein (PMID 37012668, 37683847)
- [bisphenol A co-treated with Sodium Selenite deficiency] results in decreased expression of BCL2 mRNA (PMID 37683847)
- [bisphenol A co-treated with Sodium Selenite deficiency] results in decreased expression of BCL2 protein (PMID 37683847)
- Eucalyptol inhibits the reaction [bisphenol A results in decreased expression of BCL2 mRNA] (PMID 35483150)
- Eucalyptol inhibits the reaction [bisphenol A results in decreased expression of BCL2 protein] (PMID 35483150)
- MIR215 affects the reaction [[bisphenol A co-treated with Selenium deficiency] results in decreased expression of BCL2 mRNA] (PMID 37012668)
- MIR215 affects the reaction [[bisphenol A co-treated with Selenium deficiency] results in decreased expression of BCL2 protein] (PMID 37012668)
- MitoTEMPO inhibits the reaction [[bisphenol A co-treated with Sodium Selenite deficiency] results in decreased expression of BCL2 mRNA] (PMID 37683847)
- MitoTEMPO inhibits the reaction [[bisphenol A co-treated with Sodium Selenite deficiency] results in decreased expression of BCL2 protein] (PMID 37683847)
- Selenium deficiency promotes the reaction [bisphenol A results in decreased expression of BCL2 mRNA] (PMID 35616291)
- Selenium deficiency promotes the reaction [bisphenol A results in decreased expression of BCL2 protein] (PMID 35616291)
- Sirolimus inhibits the reaction [[bisphenol A co-treated with Sodium Selenite deficiency] results in decreased expression of BCL2 mRNA] (PMID 37683847)
- Sirolimus inhibits the reaction [[bisphenol A co-treated with Sodium Selenite deficiency] results in decreased expression of BCL2 protein] (PMID 37683847)
- Selenium deficiency promotes the reaction [bisphenol A results in increased expression of BECN1 mRNA] (PMID 35830335)
- Acetylcysteine inhibits the reaction [bisphenol A promotes the reaction [Selenium deficiency results in increased expression of CASP1 mRNA]] (PMID 39095152)
- Acetylcysteine inhibits the reaction [bisphenol A promotes the reaction [Selenium deficiency results in increased expression of CASP1 protein]] (PMID 39095152)
- Acetylcysteine inhibits the reaction [Selenium deficiency promotes the reaction [bisphenol A results in increased expression of CASP1 mRNA]] (PMID 39095152)
- Acetylcysteine inhibits the reaction [Selenium deficiency promotes the reaction [bisphenol A results in increased expression of CASP1 protein]] (PMID 39095152)
- belnacasan inhibits the reaction [bisphenol A promotes the reaction [Selenium deficiency results in increased expression of CASP1 mRNA]] (PMID 39095152)
- belnacasan inhibits the reaction [bisphenol A promotes the reaction [Selenium deficiency results in increased expression of CASP1 protein]] (PMID 39095152)
- belnacasan inhibits the reaction [Selenium deficiency promotes the reaction [bisphenol A results in increased expression of CASP1 mRNA]] (PMID 39095152)
- belnacasan inhibits the reaction [Selenium deficiency promotes the reaction [bisphenol A results in increased expression of CASP1 protein]] (PMID 39095152)
- bisphenol A promotes the reaction [Selenium deficiency results in increased expression of CASP1 mRNA] (PMID 39095152)
- bisphenol A promotes the reaction [Selenium deficiency results in increased expression of CASP1 protein] (PMID 39095152)
- Selenium deficiency promotes the reaction [bisphenol A results in increased expression of CASP1 mRNA] (PMID 39095152)
- Selenium deficiency promotes the reaction [bisphenol A results in increased expression of CASP1 protein] (PMID 39095152)
- Sodium Selenite deficiency promotes the reaction [bisphenol A results in increased expression of CASP1 mRNA] (PMID 38626692)
- Sodium Selenite deficiency promotes the reaction [bisphenol A results in increased expression of CASP1 protein] (PMID 38626692)
- ursodoxicoltaurine inhibits the reaction [bisphenol A promotes the reaction [Selenium deficiency results in increased expression of CASP1 mRNA]] (PMID 39095152)
- ursodoxicoltaurine inhibits the reaction [bisphenol A promotes the reaction [Selenium deficiency results in increased expression of CASP1 protein]] (PMID 39095152)
- ursodoxicoltaurine inhibits the reaction [Selenium deficiency promotes the reaction [bisphenol A results in increased expression of CASP1 mRNA]] (PMID 39095152)
- ursodoxicoltaurine inhibits the reaction [Selenium deficiency promotes the reaction [bisphenol A results in increased expression of CASP1 protein]] (PMID 39095152)
- 2-(4-morpholinyl)-8-phenyl-4H-1-benzopyran-4-one promotes the reaction [[bisphenol A co-treated with Selenium deficiency] results in increased expression of CASP3 mRNA] (PMID 37012668)
- 3-methyladenine promotes the reaction [[bisphenol A co-treated with Sodium Selenite deficiency] results in increased expression of CASP3 mRNA] (PMID 37683847)
- 3-methyladenine promotes the reaction [[bisphenol A co-treated with Sodium Selenite deficiency] results in increased expression of CASP3 protein] (PMID 37683847)
- Acetylcysteine inhibits the reaction [[bisphenol A co-treated with Selenium deficiency] results in increased expression of CASP3 mRNA] (PMID 37012668)
- [bisphenol A co-treated with Selenium deficiency] results in decreased expression of CASP3 mRNA (PMID 37683847)
- [bisphenol A co-treated with Selenium deficiency] results in increased expression of CASP3 mRNA (PMID 37012668)
- [bisphenol A co-treated with Selenium deficiency] results in increased expression of CASP3 protein (PMID 37012668, 37683847)
- [bisphenol A co-treated with Sodium Selenite deficiency] results in increased expression of CASP3 mRNA (PMID 37683847)
- [bisphenol A co-treated with Sodium Selenite deficiency] results in increased expression of CASP3 protein (PMID 37683847)
- Eucalyptol inhibits the reaction [bisphenol A results in increased expression of CASP3 mRNA] (PMID 35483150)
- Eucalyptol inhibits the reaction [bisphenol A results in increased expression of CASP3 protein] (PMID 35483150)
- MIR215 affects the reaction [[bisphenol A co-treated with Selenium deficiency] results in increased expression of CASP3 mRNA] (PMID 37012668)
- MitoTEMPO inhibits the reaction [[bisphenol A co-treated with Sodium Selenite deficiency] results in increased expression of CASP3 mRNA] (PMID 37683847)
- MitoTEMPO inhibits the reaction [[bisphenol A co-treated with Sodium Selenite deficiency] results in increased expression of CASP3 protein] (PMID 37683847)
- Selenium deficiency promotes the reaction [bisphenol A results in increased expression of CASP3 mRNA] (PMID 35616291)
- Selenium deficiency promotes the reaction [bisphenol A results in increased expression of CASP3 protein] (PMID 35616291)
- Sirolimus inhibits the reaction [[bisphenol A co-treated with Sodium Selenite deficiency] results in increased expression of CASP3 mRNA] (PMID 37683847)
- Sirolimus inhibits the reaction [[bisphenol A co-treated with Sodium Selenite deficiency] results in increased expression of CASP3 protein] (PMID 37683847)
- bisphenol A promotes the reaction [Selenium deficiency results in decreased expression of CASP8 mRNA] (PMID 37422542)
- bisphenol A promotes the reaction [Selenium deficiency results in decreased expression of CASP8 protein] (PMID 37422542)
- 2-(4-morpholinyl)-8-phenyl-4H-1-benzopyran-4-one promotes the reaction [[bisphenol A co-treated with Selenium deficiency] results in increased expression of CASP9 mRNA] (PMID 37012668)
- 3-methyladenine promotes the reaction [[bisphenol A co-treated with Sodium Selenite deficiency] results in increased expression of CASP9 mRNA] (PMID 37683847)
- 3-methyladenine promotes the reaction [[bisphenol A co-treated with Sodium Selenite deficiency] results in increased expression of CASP9 protein] (PMID 37683847)
- Acetylcysteine inhibits the reaction [[bisphenol A co-treated with Selenium deficiency] results in increased expression of CASP9 mRNA] (PMID 37012668)
- [bisphenol A co-treated with Selenium deficiency] results in decreased expression of CASP9 mRNA (PMID 37683847)
- [bisphenol A co-treated with Selenium deficiency] results in increased expression of CASP9 mRNA (PMID 37012668)
- [bisphenol A co-treated with Selenium deficiency] results in increased expression of CASP9 protein (PMID 37012668, 37683847)
- [bisphenol A co-treated with Sodium Selenite deficiency] results in increased expression of CASP9 mRNA (PMID 37683847)
- [bisphenol A co-treated with Sodium Selenite deficiency] results in increased expression of CASP9 protein (PMID 37683847)
- Eucalyptol inhibits the reaction [bisphenol A results in increased expression of CASP9 mRNA] (PMID 35483150)
- MIR215 affects the reaction [[bisphenol A co-treated with Selenium deficiency] results in increased expression of CASP9 mRNA] (PMID 37012668)
- MitoTEMPO inhibits the reaction [[bisphenol A co-treated with Sodium Selenite deficiency] results in increased expression of CASP9 mRNA] (PMID 37683847)
- MitoTEMPO inhibits the reaction [[bisphenol A co-treated with Sodium Selenite deficiency] results in increased expression of CASP9 protein] (PMID 37683847)
- Selenium deficiency promotes the reaction [bisphenol A results in increased expression of CASP9 mRNA] (PMID 35616291)
- Selenium deficiency promotes the reaction [bisphenol A results in increased expression of CASP9 protein] (PMID 35616291)
- Sirolimus inhibits the reaction [[bisphenol A co-treated with Sodium Selenite deficiency] results in increased expression of CASP9 mRNA] (PMID 37683847)
- Sirolimus inhibits the reaction [[bisphenol A co-treated with Sodium Selenite deficiency] results in increased expression of CASP9 protein] (PMID 37683847)
- [bisphenol A co-treated with Selenium deficiency] results in decreased activity of CAT protein (PMID 37012668)
- bisphenol A promotes the reaction [Selenium deficiency results in decreased activity of CAT protein] (PMID 39095152)
- Genistein inhibits the reaction [bisphenol A results in decreased expression of CAT mRNA] (PMID 34363818)
- Selenium deficiency promotes the reaction [bisphenol A results in decreased activity of CAT protein] (PMID 35616291, 39095152)
- Fulvestrant inhibits the reaction [bisphenol A results in increased expression of CAV1 mRNA] (PMID 29113915)
- 4-(6-bromo-1,3-benzodioxol-5-yl)-3a,4,5,9b-3H-cyclopenta(c)quinoline inhibits the reaction [bisphenol A results in increased expression of CD36 mRNA] (PMID 37454720)
- [bisphenol A co-treated with Selenium deficiency] results in decreased expression of COX1 protein (PMID 37683847)
- [bisphenol A co-treated with Sodium Selenite deficiency] results in decreased expression of COX1 protein (PMID 37683847)
- 4-(6-bromo-1,3-benzodioxol-5-yl)-3a,4,5,9b-3H-cyclopenta(c)quinoline inhibits the reaction [bisphenol A results in decreased expression of CPT1A mRNA] (PMID 37454720)
